# epiplakin
KEGG ortholog K28085
Symbol: EPPK1

Functional classification
- KEGG Orthology (KO) > Not Included in Pathway or Brite > Unclassified: signaling and cellular processes > Structural proteins

Genes in model organisms
- Homo sapiens (human): EPPK1
- Mus musculus (house mouse): Eppk1
- Rattus norvegicus (rat): Eppk1
- Danio rerio (zebrafish): eppk1

Cross-references
- GO: 0019215

References
- Fujiwara S et al. Epiplakin, a novel member of the Plakin family originally identified as a 450-kDa human epidermal autoantigen. Structure and tissue localization. J Biol Chem 276:13340-7 (2001) PMID:11278896
